Text mining of the figure suggests these Homo sapiens genes: CD14, CD163, CD68, CD86, CD33

Caption: Overview of human myeloid cells identified in the bone marrow, blood, and tissue of cancer patients. Cancer-associated inflammation upregulates the production of myeloid cells from hematopoietic progenitors in the bone marrow. This figure illustrates the network of myeloid cells that have been identified in the blood and tumor tissue in human cancer. Cell surface markers expressed by the various myeloid cell types are listed portraying the huge degree of phenotypic similarity between the cell subsets. The thick curved black line depicts a pathway of cell differentiation that has been suggested but has not yet been proven.
Paper: Human Tumor-Infiltrating Myeloid Cells: Phenotypic and Functional Diversity. Louise A. Elliott, et al. Front Immunol. 2017;8:86. PMC5292650, F1
Pathway figure: Human myeloid cells identified in the bone marrow, blood, and tissue of cancer patients
